Organism: Mus musculus
Source: TRRUST v2
Content: regulatory links found by sentence-based text mining and checked by hand

Activated targets (1):
- Slc12a5 (solute carrier family 12, member 5): PMID 17192429, 21837281

Targets, direction not stated (1):
- Nfkb1 (nuclear factor of kappa light polypeptide gene enhancer in B cells 1, p105): PMID 16014385

Transcription factor: Egr4 (early growth response 4)
